Caption: Working model of translational pausing in SRP-mediated localization of XBP1 mRNA. (A) Canonical SRP pathway (Left) and the noncanonical SRP pathway reported here (Right) are indicated. In the latter case, newly synthesized XBP1u is paused at the C terminus region of the nascent XBP1u polypeptide. Under such conditions, HR2 is located just outside of the ribosomal tunnel and is recognized by SRP. The SRP-bound RNC complex associated with its own XBP1u mRNA is recruited to the translocon via SR. After pausing, XBP1u is completely translated, but cannot be inserted into the ER owing to rejection of the translocon. Rejected XBP1u carrying NLS is quickly transported into the nucleus. In contrast, the pausing-defective mutant XBP1u[W256A], whose HR2 cannot be recognized by SRP, is translated and transported into the nucleus. SS, signal sequence, including the signal anchor. (B) Under ER stress, XBP1u mRNA associated with paused RNC on the translocon is efficiently spliced by activated IRE1α, leading to production of the active transcription factor XBP1s, which up-regulates unfolded protein response (UPR) target genes to mitigate ER stress.
Paper: Autonomous translational pausing is required for XBP1u mRNA recruitment to the ER via the SRP pathway. Satoshi Kanda, et al. Proc Natl Acad Sci U S A. 2016 Oct 4;113(40):E5886-E5895. PMC5056097, F6
Pathway figure: Working model of translational pausing in SRP-mediated localization of XBP1 mRNA
